Nrf2 signaling in mediating DOX resistance of cancer cells
Nrf2 Signaling Pathway in Chemoprotection and Doxorubicin Resistance: Potential Application in Drug Discovery. Sepideh Mirzaei, et al. Antioxidants (Basel). 2021 Mar;10(3):349. PMC7996755, F3

Nrf2 signaling in mediating DOX resistance of cancer cells. Suppressing Nrf2 signaling as a pro-survival pathway is associated with induction of apoptosis and necrosis in cancer cells, and their sensitivity to chemotherapy.

Text mining of the figure suggests these Homo sapiens genes: CD44, LPA, SRF
